AMP biosynthesis via salvage pathway in Tropheryma whipplei (strain Twist) (Whipple's bacillus)

Class: Purine metabolism

Sub-pathway: AMP from ADP
Step 1 of 1: Adenylate kinase, gene adk (TWT_534), UniProt Q83G05, EC 2.7.4.3
  AMP + ATP = 2 ADP [RHEA:12973]
  Location: Cytoplasm
  Function: Catalyzes the reversible transfer of the terminal phosphate group between ATP and AMP. Plays an important role in cellular energy homeostasis and in adenine nucleotide metabolism.
  Evidence for the pathway: by sequence model
